AhR activation leading to cancer progression via immunosuppression
Adverse outcome pathway 578, AOP-Wiki. Short name: AhR activation leading to cancer progression

Abstract:
Due to the evolution of our society, numerous chemical compounds are created, produced, and released into the environment. However, the impact on the environment and human health remains to be demonstrated for many of them. The AhR receptor is known to be an essential receptor in the metabolism of these xenobiotics. Moreover, AhR regulates many cellular signaling pathways, notably in immunity. Thus, the over-activation of AhR could lead to harmful effects. This AOP focuses on the mechanisms linking AhR activation (MIE) and immunosuppression that can lead to tumor progression (AO).
A literature analysis using artificial intelligences such as AOP-helpfinder or Perplexity highlighted 55 articles. After analyzing these articles, clear links between AhR activation, PD-L1 (Program Death Ligand) expression, the impact on lymphocytes, and finally cancer progression were identified as KEs and KER.
These analyses bring together scientific results in vitro and in vivo, several types of cancers in humans and animals, as well as reviews and articles.

Events in order:
1. Molecular initiating event: Activation, AhR [molecular level]
2. Key event: Over-expression of PD-L1 in cancer cells [molecular level]
3. Key event: Increased of Treg/Th17 cell ratio [cellular level]
4. Key event: CTL cytotoxic activity disruption [cellular level]
5. Adverse outcome: Increased, tumor growth [organ level]

Causal links:
- Activation, AhR -> Over-expression of PD-L1 in cancer cells (adjacent)
- Over-expression of PD-L1 in cancer cells -> Increased of Treg/Th17 cell ratio (adjacent)
- Increased of Treg/Th17 cell ratio -> CTL cytotoxic activity disruption (adjacent)
- CTL cytotoxic activity disruption -> Increased, tumor growth (adjacent)

Prototypical stressors: 2,3,7,8-tetrachlorodibenzo-p-dioxin (TCDD)

Evidence for chemical initiation (Activation, AhR):
The AHR can be activated by several structurally diverse chemicals, but binds preferentially to planar halogenated aromatic hydrocarbons and polycyclic aromatic hydrocarbons. Dioxin-like compounds (DLCs), which include polychlorinated dibenzo-p-dioxins (PCDDs), polychlorinated dibenzofurans (PCDFs) and certain polychlorinated biphenyls (PCBs), are among the most potent AHR ligands[38]. Only a subset of PCDD, PCDF and PCB congeners has been shown to bind to the AHR and cause toxic effects to those elicited by TCDD. Until recently, TCDD was considered to be the most potent DLC in birds[39]; however, recent reports indicate that 2,3,4,7,8-pentachlorodibenzofuran (PeCDF) is more potent than TCDD in some species of birds.[40][13][41][21][42][43] When screened for their ability to induce aryl hydrocarbon hydroxylase (AHH) activity, dioxins with chlorine atoms at a minimum of three out of the four lateral ring positions, and with at least one non-chlorinated ring position are the most active[44]. Of the dioxin-like PCBs, non-ortho congeners are the most toxicologically active, while mono-ortho PCBs are generally less potent[45][9]. Chlorine substitution at ortho positions increases the energetic costs of assuming the coplanar conformation required for binding to the AHR [45]. Thus, a smaller proportion of mono-ortho PCB molecules are able to bind to the AHR and elicit toxic effects, resulting in reduced potency of these congeners. Other PCB congeners, such as di-ortho substituted PCBs, are very weak AHR agonists and do not likely contribute to dioxin-like effects [9].
- Contrary to studies of birds and mammals, even the most potent mono-ortho PCBs bind to AhRs of fishes with very low affinity, if at all (Abnet et al 1999; Doering et al 2014; 2015; Eisner et al 2016; Van den Berg et al 1998).
The role of the AHR in mediating the toxic effects of planar hydrophobic contaminants has been well studied, however the endogenous role of the AHR is less clear [1]. Some endogenous and natural substances, including prostaglandin PGG2 and the tryptophan derivatives indole-3-carbinol, 6-formylindolo[3,2-b]carbazole (FICZ) and kynurenic acid can bind to and activate the AHR. [6][46][47][48][49] The AHR is thought to have important endogenous roles in reproduction, liver and heart development, cardiovascular function, immune function and cell cycle regulation [50][38][51][52][53][54][46][55][56][57] and activation of the AHR by DLCs may therefore adversely affect these processes.

Known modulating factors:
Modulating Factor (MF) | Influence or Outcome | KER(s) involved
| |